L-ascorbate (Homo sapiens): relations recorded in Recon X
These relations were computed from reaction records, so a cited paper may support only one of the underlying steps.

L-ascorbate is produced from 11-Hydroxy-D4-neuroprostane [PMID 10694406, 12088281]; 14-hydroxy-E4-neuroprostane [PMID 10694406, 12088281]; 20-hydroxy-E4-neuroprostane [PMID 10694406, 12088281]; 7,9-dihydro-1H-purine-2,6,8(3H)-trione [PMID 8325534]; 7-hydroxy-D4-neuroprostane [PMID 10694406, 12088281]; alpha-tocotrienol [PMID 11160563]; dehydroascorbide(1-) [PMID 2123555, 10694406, 11160563, 11297543, 12088281, 15970797 and 1 more]; dihydrolipoate [PMID 11160563]; glutathionate(1-) [PMID 10783391, 15970797, 16399380]; monodehydro-L-ascorbate(1-) [PMID 7668255, 8325534, 11160563, 17222174, 22728050].
L-ascorbate is used to produce 11-Hydroxy-D4-neuroprostane [PMID 10694406, 12088281]; 14-hydroxy-E4-neuroprostane [PMID 10694406, 12088281]; 20-hydroxy-E4-neuroprostane [PMID 10694406, 12088281]; 7,9-dihydro-1H-purine-2,6,8(3H)-trione [PMID 8325534]; 7-hydroxy-D4-neuroprostane [PMID 10694406, 12088281]; alpha-tocotrienol [PMID 11160563]; dehydroascorbide(1-) [PMID 2123555, 10694406, 11160563, 11230685, 12088281, 12755454]; dihydrolipoate [PMID 11160563]; hydrogen peroxide; iron(2+) [PMID 11230685, 12755454]; monodehydro-L-ascorbate(1-) [PMID 2123555, 8325534, 10694406, 11160563, 11243424, 11742529 and 3 more]; noradrenaline.
L-ascorbate reacts with 10-hydroperoxy-h4-neuroprostane [PMID 10694406, 12088281]; 11-Hydroperoxy-H4-neuroprostane [PMID 10694406, 12088281]; 11-peroxy-5Z,8Z,12E,14Z-eicosatetraenoate [PMID 2123555]; 9-peroxy-5Z,7E,11Z,14Z-eicosatetraenoate [PMID 2123555]; dopaminium(1+) [PMID 1857555, 3443096, 7961964]; iron(3+) [PMID 11230685, 12755454]; lipoate [PMID 11160563]; superoxide; urate radical [PMID 8325534].